Biochemistry of purine nucleotide synthesis
Mitochondrial Metabolism in Major Neurological Diseases. Zhengqiu Zhou, et al. Cells. 2018 Dec;7(12):229. PMC6316877, F3

Biochemistry of purine nucleotide synthesis. Ribose base biosynthesis comes from pentose phosphate pathway (PPP) in the cytosol, mitochondrial 1-carbon metabolism contributes to purine ring biosynthesis through 5-methyltetrahydrofolate (CHO-THF). •: Possible cytosolic-derived carbons, •: Possible mitochondrial-derived carbons.

Possible Homo sapiens genes, matched automatically to the figure's text: BRAP
